MNXR122077: RXN-7891.c

Reaction: 5,6-epoxy-3-hydroxy-9-apo-beta-caroten-9-one + 5,6-epoxy-3-hydroxy-12'-apo-beta-caroten-12'-al = 9-cis-violaxanthin + O2
Mass and charge balanced.
Compounds:
- 5,6-epoxy-3-hydroxy-9-apo-beta-caroten-9-one (MNXM102752; metacycM:CPD-7203), C13H20O3, charge 0, SMILES CC(=O)/C=C/C12OC1(C)CC(O)CC2(C)C
- 5,6-epoxy-3-hydroxy-12'-apo-beta-caroten-12'-al (MNXM8160; metacycM:CPD-7197), C27H36O3, charge 0, SMILES CC(=C/C=C/C(C)=C/C=C/C=C(C)/C=C/C=O)/C=C/C12OC1(C)CC(O)CC2(C)C
- 9-cis-violaxanthin (MNXM2798; chebi:35305), C40H56O4, charge 0, SMILES CC(=C/C=C/C(C)=C/C=C/C=C(C)/C=C/C=C(C)/C=C/[C@@]12O[C@]1(C)C[C@@H](O)CC2(C)C)/C=C/[C@@]12O[C@]1(C)C[C@@H](O)CC2(C)C
- O2 (MNXM735438; chebi:15379), O2, charge 0, SMILES O=O
EC numbers: 1.13.11.71 (carotenoid-9',10'-cleaving dioxygenase); 1.14.99.-

The same reaction in each source database:
- MetaCyc RXN-7891: 9-cis-violaxanthin + dioxygen => 5,6-epoxy-3-hydroxy-9-apo-beta-caroten-9-one + 5,6-epoxy-3-hydroxy-12'-apo-beta-caroten-12'-al
- ModelSEED rxn24500 (RXN-7891.c): O2 + 9-cis-Violaxanthin = 5,6-epoxy-3-hydroxy-12'-apo-beta-caroten-12'-al + 5,6-epoxy-3-hydroxy-9-apo-beta-caroten-9-one
